L-rhamnonate dehydratase (rhmD, b2247, UniProt P77215); also called RhamD

Organism: Escherichia coli K-12 MG1655
EC: 4.2.1.90
General function: Involved in L-rhamnonate dehydratase activity
Specific function: Catalyzes the dehydration of L-rhamnonate to 2-keto-3- deoxy-L-rhamnonate (KDR). Can also dehydrate L-lyxonate, L- mannonate and D-gulonate, although less efficiently, but not 2- keto-4-hydroxyheptane-1,7-dioate

Pathways
Fructose and mannose metabolism (ec00051); Microbial metabolism in diverse environments (ec01120)

Metabolites
2-Dehydro-3-deoxy-L-rhamnonate; L-Rhamnonate; Water

Gene Ontology
Function: catalytic activity
Process: cellular amino acid and derivative metabolic process; cellular amino acid catabolic process; cellular amino acid metabolic process; cellular metabolic process; metabolic process

References
PMID 9278503, PMID 16738553, PMID 18754693, PMID 9205837